Type: protein
Organism: Homo sapiens

Targets:
- [this protein] up-regulates CREB1 by phosphorylation at Ser119. PMID 17389598
- [this protein] up-regulates the activity of CREB1 by phosphorylation at Ser119. PMID 12835716
- [this protein] up-regulates the activity of CREBBP by phosphorylation at Ser302. PMID 11970865
- [this protein] up-regulates the activity of HMGB1 by phosphorylation. PMID 18802105
- [this protein] up-regulates HNRNPL by phosphorylation at Ser544. PMID 22570490
- [this protein] up-regulates the activity of LIMK1 by phosphorylation at Thr508. PMID 19696021
- [this protein] stabilizes NOTCH1 by phosphorylation. PMID 23103515
- [this protein] up-regulates the quantity of NOVA2 by phosphorylation at Thr27, Ser25. PMID 32492405
- [this protein] down-regulates the activity of GSK3B by phosphorylation at Ser9. PMID 32531122
- [this protein] down-regulates HDAC4 by phosphorylation. PMID 11062529
- [this protein] down-regulates the activity of HDAC4 by phosphorylation at Ser467, Ser632. PMID 11470791
- [this protein] down-regulates HDAC5 by phosphorylation at Ser498, Ser259. PMID 11114197, PMID 12058061
- [this protein] down-regulates the activity of NOS1 by phosphorylation at Ser852. PMID 10400690
- [this protein] down-regulates PHB2 by phosphorylation at Ser91. PMID 21689744
- [this protein] down-regulates STMN1 by phosphorylation at Ser16. PMID 7925472
- [this protein] acts, with unknown effect, on NOVA2 by phosphorylation at Ser194. PMID 32492405

Regulator: CAMK4
Identifier: Q16566
Protein name: Calcium/calmodulin-dependent protein kinase type IV